Reaction: 1-Pentanol + NAD+ <-> NADH + 1-Pentanal (SABIO-RK)

Danio rerio: alcohol dehydrogenase (EC 1.1.1.1).
  - 1-Pentanol + NAD+ => 1-Pentanal + NADH; rate law Michaelis-Menten; recombinant; pH 7.4, 28 °C; concentration(NAD+) 0.001 M, Vmax 3.767e-07 mol s^-1 g^-1, Km(1-Pentanol) 0.00016 M, concentration(unknown compound) 0.025 mg/ml, concentration(1-Pentanol) 3.125e-05 to 0.01 M
Drosophila lebanonensis: alcohol dehydrogenase (EC 1.1.1.1).
  - 1-Pentanol + NAD+ => NADH + 1-Pentanal; recombinant; pH 9.5, 23.5 °C; kcat/Km(1-Pentanol) 440 M^-1 s^-1, concentration(1-Pentanol) 5e-05 to 0.1 M, concentration(NAD+) 0.0005 M, Km(1-Pentanol) 0.0041 M, kcat 1.8 s^-1
Rattus norvegicus: alcohol dehydrogenase (EC 1.1.1.1).
  - NAD+ + 1-Pentanol => 1-Pentanal + NADH; rate law Michaelis-Menten; pH 10, 25 °C; kcat/Km(1-Pentanol) 45 M^-1 s^-1, Km(1-Pentanol) 0.078 M, kcat 3.533 s^-1
  - 1-Pentanol + NAD+ => NADH + 1-Pentanal; rate law Michaelis-Menten; pH 10, 25 °C; Km(1-Pentanol) 8e-05 M, kcat 1.167 s^-1, kcat/Km(1-Pentanol) 1.467e+04 M^-1 s^-1